Increase, cilia movement
Key event 621, AOP-Wiki

Level of organisation: Tissue
Upstream events: Inhibition, 5-hydroxytryptamine transporter (5-HTT; SERT); Increased, serotonin (5-HT)
Downstream events: induced spawning; Induced parturition

Part of:
- 5-hydroxytryptamine transporter (5-HTT) inhibition leading to population increase (AOP 195, as key event)
- 5-hydroxytryptamine transporter inhibition leading to decreased reproductive success and population decline (AOP 203, as key event)
- 5-hydroxytryptamine transporter inhibition leading to increased reproductive success and population increase (AOP 204, as key event)

How it works:
Cilia in the gills and pedal of mollusks are under serotonergic control. Serotonergic neurotransmission results in increased levels of cAMP which, in turn, activate protein kinase A (PKA). PKA phosphorylates Serine and threonine residues, which directly increases or decreases the activities of numerous proteins. PKA also activates CREB which binds the cAMP response element, altering downstream gene transcription. In the bivalve Mytilus galloprovincialis, two isoforms of PKA have been identified with regulatory subunits R(myt1) and R(myt 2). The isoform with R(myt2)appears to mediate cAMP control over cilia beat frequency(Bardales et al., 2011).

How it is measured or detected:
Cilia beat frequency (CBF) may be measured by use of video microscopy. Schmid et al., 2006 measured CBF by infrared differential interference contrast (IR-DIC) video microscopy.

References:
Bardales, J. R., J. L. Cascallana and A. Villamarín (2011). "Differential distribution of cAMP-dependent protein kinase isoforms in various tissues of the bivalve mollusc Mytilus galloprovincialis." Acta Histochemica 113(7): 743-748.
Schmid, A., G. Bai, N. Schmid, M. Zaccolo, L. E. Ostrowski, G. E. Conner, N. Fregien and M. Salathe (2006). "Real-time analysis of cAMP-mediated regulation of ciliary motility in single primary human airway epithelial cells." Journal of Cell Science 119(20): 4176-4186.